A drug

Properties
- Formula: C32H31F2N3O2. 3HCl
- Exact mass: 635.1685
- Mol weight: 636.98

Efficacy
- Antineoplastic, P-Glycoprotein inhibitor

Targets
- ABCB1 (CD243)

Pathways of the targets
- ABC transporters (hsa02010)
- Bile secretion (hsa04976)

The drug described above: Zosuquidar trihydrochloride (USAN)
KEGG drug D06387

Classification
- Target-based classification of drugs > Transporters > ABC transporters > ABCB (MDR/TAP) subfamily > ABCB1 (CD243)

Comment
- Treatment of multidrug resistance (modulator of P-gp resistance)

Cross-references
- CAS: 167465-36-3
- PubChem: 47208044
- LigandBox: D06387
